GAD1 protein (gene GAD1, UniProt Q49AK1, HMDBP08983, locus 2q31)

Organism: Homo sapiens
Type: enzyme
EC: 4.1.1.15
General function: Involved in carboxy-lyase activity
Domains: Pyridoxal_deC (PF00282)

Associated metabolites
Pyridoxal 5'-phosphate

Gene Ontology
Function: pyridoxal phosphate binding; cofactor binding; carboxy-lyase activity; carbon-carbon lyase activity; lyase activity; binding; catalytic activity
Process: carboxylic acid metabolic process; oxoacid metabolic process; organic acid metabolic process; cellular metabolic process; metabolic process

References
PMID 15489334